MNXR130496: reaction in the MetaNetX namespace

Reaction: STAT1 [side 1] = STAT1 [side 2]
Mass and charge balanced. Transport between compartments.
Compounds:
- STAT1 (MNXM162868; sabiorkM:26517)

The same reaction in each source database:
- SABIO-RK 11424: STAT1 [inside] <=> STAT1 [outside]
